Possible Homo sapiens genes, matched automatically to the figure's text: INS, IGF1, IGF2, IGF1R, IGF2R

Caption: Diagram of IGF/INSR/IGF1R signaling pathway.
Paper: IGF2 Overexpression in Solitary Fibrous Tumors is Independent of Anatomic Location and is Related to Loss of Imprinting. Mihai Hajdu, et al. J Pathol. ;221(3):300-307. PMC3264680, F3
Pathway figure: Diagram of IGF/INSR/IGF1R signaling pathway
